A drug

[Properties]
Formula: C24H20Cl3F3N2O3
Exact mass: 546.0492
Mol weight: 547.78

[Efficacy]
Anti-inflammatory disease, RAR related orphan receptor gamma inverse agonist/antagonist

[Targets]
NR1F3 (RORC)

[Pathways of the targets]
Th17 cell differentiation (hsa04659)

The drug described above: Cedirogant (USAN/INN)
KEGG drug D12274

[Classification]
Target-based classification of drugs > Nuclear receptors > Thyroid hormone like receptors > RAR-related orphan receptor > NR1F3 (RORC)

[Comment]
Treatment of psoriasis

[Cross-references]
CAS: 2055496-11-0
PubChem: 497620687
